Pathway figure: Major Signalling Pathways Involved in Hepcidin Regulation
Paper: Therapeutic Advances in Regulating the Hepcidin/Ferroportin Axis. Zachary J. Hawula, et al. Pharmaceuticals (Basel). 2019 Dec;12(4):170. PMC6958404, F1
Text mining of the figure suggests these Homo sapiens genes: BMP6, EPO, HJV, TWSG1, GDF15, ERFE, TMPRSS6, POR, HFE, JAK1, JAK2, TFR2, SMAD6, BAMBI, SMAD5, SMAD1, STAT3, SMAD7, SMAD4
Text mining of the figure suggests these Mus musculus genes: Bmp6, Epo, Hjv, Twsg1, Gdf15, Erfe, Tmprss6, Por, Hfe, Jak1, Jak2, Tfr2, Smad6, Bambi, Smad5, Smad1, Stat3, Smad7, Smad4

Caption: Major Signalling Pathways Involved in Hepcidin Regulation. Increased BMP6 levels induce hepcidin mRNA expression via the bone morphogenic protein (BMP)/sma and mothers against decapentaplegic homologue (SMAD) pathway. Under inflammatory conditions, interleukin 6 (IL-6) induces hepcidin mRNA via the Jak/signal transducer and activator of transcription (STAT) pathway. Hypoxia induces hepcidin downregulation through increases in erythropoietin (EPO) expression. Hypoxia Inducible Factor (HIF) can also directly downregulate hepcidin. Additionally, HIF upregulates matriptase-2 expression, which results in decreased hepcidin expression. Lastly, erythropoiesis has been theorised to reduce hepcidin expression acting through growth differentiation factor 15 (GDF-15), twisted gastrulation factor 1 (TWSG1) or erythroferrone (ERFE), however the exact mechanism is not understood. Interleukin-6 Receptor (IL6-R), Transferrin Receptor 1 (TFR1), Hemojuvelin (HJV), Bone Morphogenic Protein Receptor Type 1 (BMPR-I), Bone Morphogenic Protein Receptor Type 2 (BMPR-II), Erythropoietin Receptor (EPOR) and prolyl hydroxylase domain containing enzymes (PHD) are involved in hepcidin regulation.
